CCL3: innate immunity interactions
Curated in InnateDB. Organism: Homo sapiens.

- CCL3 interacts with CCBP2 (physical association). competition binding, ovary cell line, PMID 9405404
- CCL3 interacts with CCR5 (physical association). biochemical, PMID 9468473; experimental interaction detection, PMID 9169459; biochemical, PMID 10477718; biochemical, PMID 9334377; competition binding, fibroblast, kidney, PMID 23765404; competition binding, epithelial cell, ovary, PMID 10477718
- CCL3 interacts with RUNX1 (physical association). electrophoretic mobility supershift assay, T cell, T-lymphocyte cell line, PMID 12771199; chromatin immunoprecipitation assays, T cell, T-lymphocyte cell line, PMID 12771199
- CCL3 physically interacts with CCR1 (physical interaction). competition binding, kidney cell line, PMID 7545673
- CCL3 physically interacts with CCR5 (physical interaction). competition binding, ovary cell line, PMID 10477718; pull down, PMID 11700073
- CCR1 interacts with CCL3 (physical association). experimental interaction detection, PMID 10498628; biochemical, PMID 9336350; experimental interaction detection, PMID 9207005; biochemical, PMID 7622448; experimental interaction detection, PMID 9687537; experimental interaction detection, PMID 10488147; experimental interaction detection, PMID 9169459; biochemical, PMID 10910894; scintillation proximity assay, pro-B cell, peripheral blood, PMID 12381680; competition binding, pro-B cell, peripheral blood, PMID 12381680; competition binding, kidney cell line, PMID 8530354; competition binding, kidney cell line, PMID 9115216; competition binding, fibroblast, kidney, PMID 23765404; biochemical, PMID 7545673; biochemical, PMID 9115216; experimental interaction detection, PMID 8530354
- CEBPB interacts with CCL3 (transcriptional regulation). chromatin immunoprecipitation assay, neutrophil, PMID 24038085
- CREB1 interacts with CCL3 (transcriptional regulation). chromatin immunoprecipitation assay, neutrophil, PMID 24038085
- Ccr1 interacts with CCL3 (physical association). competition binding, ovary cell line, PMID 9139699
- Ccr3 interacts with CCL3 (physical association). competition binding, ovary cell line, PMID 9139699
- Cleavage reaction involving CCL3 and CTSD (protein cleavage; CTSD as enzyme, CCL3 as enzyme target). cleavage assay, PMID 12651610